# CD8A
Organism: Homo sapiens
Protein name: T-cell surface glycoprotein CD8 alpha chain

Ligands in cell-cell communication lists:
- CEACAM5 (Cell adhesion molecule CEACAM5): listed by CellPhoneDB v5, ConnectomeDB2025, ICELLNET v2, LIANA consensus, LRdb, NicheNet v2, connectomeDB2020; Adhesion by CEAM; adhesion-adhesion; plasma membrane ligand; PMID 24104458
- HLA-A (HLA class I histocompatibility antigen, A alpha chain): listed by CellChatDB (via LIANA), CellChatDB v2, ConnectomeDB2025, LIANA consensus, NicheNet v1, NicheNet v2, OmniPath ligrecextra; MHC-I signalling; cell-cell contact; KEGG: hsa04514; stimulation; PMID 10809759, 21645925, 9177355
- HLA-E (HLA class I histocompatibility antigen, alpha chain E): listed by CellChatDB (via LIANA), CellChatDB v2, ConnectomeDB2025, LIANA consensus, NicheNet v1, NicheNet v2, OmniPath ligrecextra; MHC-I signalling; cell-cell contact; KEGG: hsa04514; predicted; stimulation; PMID 10809759
- HLA-G (HLA class I histocompatibility antigen, alpha chain G): listed by CellChatDB (via LIANA), CellChatDB v2, ConnectomeDB2025, LIANA consensus, NicheNet v1, NicheNet v2, OmniPath ligrecextra; MHC-I signalling; cell-cell contact; KEGG: hsa04514; predicted; stimulation; PMID 10809759, 10843658, 12853576, 1908512
- HLA-B (HLA class I histocompatibility antigen, B alpha chain): listed by CellChatDB (via LIANA), CellChatDB v2, ConnectomeDB2025, LIANA consensus, NicheNet v2, OmniPath ligrecextra; MHC-I signalling; cell-cell contact; KEGG: hsa04514; stimulation; PMID 10809759, 29741477, 9331948, 12853576
- HLA-F (HLA class I histocompatibility antigen, alpha chain F): listed by CellChatDB (via LIANA), CellChatDB v2, LIANA consensus, NicheNet v1, NicheNet v2, OmniPath ligrecextra; MHC-I signalling; cell-cell contact; KEGG: hsa04514; stimulation
- HLA-C (HLA class I histocompatibility antigen, C alpha chain): listed by CellChatDB (via LIANA), CellChatDB v2, ConnectomeDB2025, LIANA consensus, OmniPath ligrecextra; MHC-I signalling; cell-cell contact; KEGG: hsa04514; stimulation; PMID 10809759, 12853576, 12899833
- COPA (Coatomer subunit alpha): listed by NicheNet v1; predicted
- PILRA (Paired immunoglobulin-like type 2 receptor alpha): listed by ConnectomeDB2025; PMID 35617401
- PTPRC (Receptor-type tyrosine-protein phosphatase C): listed by NicheNet v1; predicted